FAM86C1P (family with sequence similarity 86, member C)
Signalling relations curated in SPIKE. Organism: Homo sapiens.

Interacts with: SAT1 (Y2H) [PMID 16189514, 17145710]